A mathematical model


Rules and equations
- d(phi_I)/dt = alpha * K_T + k1 * k2 * phi_I * (1 - (k3 * (phi_I + phi_R) + k5 * F + k6 * C)) - d1 * phi_I
- d(phi_R)/dt = (1 - alpha) * K_T + k1 * k2 * phi_R * (1 - (k3 * (phi_I + phi_R) + k5 * F + k6 * C)) - d1 * phi_R
- d(T)/dt = k4 * phi_I + k7 * F + Apligraf_T - d2 * T
- d(P)/dt = k8 * (phi_I + phi_R) + k9 * F + Apligraf_P - d3 * P
- d(F)/dt = M_P + k10 * F * (1 - (k3 * (phi_I + phi_R) + k5 * F + k6 * C)) + Apligraf_F - d4 * F
- d(C)/dt = k11 * F * f_T * g_C + Apligraf_C - d5 * F * C
- d(H)/dt = k12 * F + Apligraf_H - d6 * H
- Apligraf_T = {0 if time_environment >= 0 and time_environment < 28; 0.4 if time_environment >= 28 and time_environment < 29; 0 if time_environment >= 29 and time_environment < 35; 0.4 if time_environment >= 35 and time_environment < 36; 0 if time_environment >= 36 and time_environment < 42; 0.4 if time_environment >= 42 and time_environment < 43; 0 if time_environment >= 43 and time_environment < 49; 0.4 if time_environment >= 49 and time_environment < 50; 0 if time_environment >= 50 and time_environment < 56; 0.4 if time_environment >= 56 and time_environment < 57; otherwise 0}
- Apligraf_P = {0 if time_environment >= 0 and time_environment < 28; 1 if time_environment >= 28 and time_environment < 29; 0 if time_environment >= 29 and time_environment < 35; 1 if time_environment >= 35 and time_environment < 36; 0 if time_environment >= 36 and time_environment < 42; 1 if time_environment >= 42 and time_environment < 43; 0 if time_environment >= 43 and time_environment < 49; 1 if time_environment >= 49 and time_environment < 50; 0 if time_environment >= 50 and time_environment < 56; 1 if time_environment >= 56 and time_environment < 57; otherwise 0}
- Apligraf_F = {0 if time_environment >= 0 and time_environment < 28; 1550 if time_environment >= 28 and time_environment < 29; 0 if time_environment >= 29 and time_environment < 35; 1550 if time_environment >= 35 and time_environment < 36; 0 if time_environment >= 36 and time_environment < 42; 1550 if time_environment >= 42 and time_environment < 43; 0 if time_environment >= 43 and time_environment < 49; 1550 if time_environment >= 49 and time_environment < 50; 0 if time_environment >= 50 and time_environment < 56; 1550 if time_environment >= 56 and time_environment < 57; otherwise 0}
- Apligraf_C = {0 if time_environment >= 0 and time_environment < 28; 0.45 if time_environment >= 28 and time_environment < 29; 0 if time_environment >= 29 and time_environment < 35; 0.45 if time_environment >= 35 and time_environment < 36; 0 if time_environment >= 36 and time_environment < 42; 0.45 if time_environment >= 42 and time_environment < 43; 0 if time_environment >= 43 and time_environment < 49; 0.45 if time_environment >= 49 and time_environment < 50; 0 if time_environment >= 50 and time_environment < 56; 0.45 if time_environment >= 56 and time_environment < 57; otherwise 0}
- Apligraf_H = {0 if time_environment >= 0 and time_environment < 28; 2.5 if time_environment >= 28 and time_environment < 29; 0 if time_environment >= 29 and time_environment < 35; 2.5 if time_environment >= 35 and time_environment < 36; 0 if time_environment >= 36 and time_environment < 42; 2.5 if time_environment >= 42 and time_environment < 43; 0 if time_environment >= 43 and time_environment < 49; 2.5 if time_environment >= 49 and time_environment < 50; 0 if time_environment >= 50 and time_environment < 56; 2.5 if time_environment >= 56 and time_environment < 57; otherwise 0}
- K_T = tau1_K_T * T^3 + tau2_K_T * T^2 + tau3_K_T * T + tau4_K_T
- M_P = tau1_M_P * P^3 + tau2_M_P * P^2 + tau3_M_P * P + tau4_M_P
- f_T = tau1_f_T * T^3 + tau2_f_T * T^2 + tau3_f_T * T + tau4_f_T
- g_C = tau1_g_C * C^3 + tau2_g_C * C^2 + tau3_g_C * C + tau4_g_C
- alpha = -0.197 * log10(H) + 0.4407

Parameters
time_environment (time) day; phi_I = 200 cells per mm3; phi_R = 200 cells per mm3; T = 6 pg per mm3; P = 2 pg per mm3; F = 50 cells per mm3; C = 10 microg per mm3; H = 0.01 microg per mm3; tau1_K_T (tau1) = -2.47 mm6 cells per pg3 day; tau2_K_T (tau2) = 21.94 mm3 cells per pg2 day; tau3_K_T (tau3) = 6.41 cells per pg per day; tau4_K_T (tau4) = 1.75 cells per mm3 per day
tau1_M_P (tau1) = 15.333 mm6 cells per pg3 day; tau2_M_P (tau2) = -167.21 mm3 cells per pg2 day; tau3_M_P (tau3) = 452.38 cells per pg per day; tau4_M_P (tau4) = 2.6593 cells per mm3 per day; tau1_f_T (tau1) = 0.0092 mm9 per pg3; tau2_f_T (tau2) = -0.1552 mm6 per pg2; tau3_f_T (tau3) = 0.6279 mm3 per pg; tau4_f_T (tau4) = 0.2527; tau1_g_C (tau1) = -4.33e-10 mm9 per microg3; tau2_g_C (tau2) = 9e-07 mm6 per microg2; tau3_g_C (tau3) = -0.00055 mm3 per microg; tau4_g_C (tau4) = 0.13
k1 = 0.05; k2 = 0.693 per day; k3 = 0.002 mm3 per cells; k4 = 0.07 pg per cells per day; k5 = 0.0025 mm3 per cells; k6 = 0.0004 mm3 per microg; k7 = 0.004 pg per cells per day; k8 = 0.015 pg per cells per day; k9 = 0.0015 pg per cells per day; k10 = 0.924 per day; k11 = 5 microg per cells per day; k12 = 0.001 microg per cells per day
d1 = 0.2 per day; d2 = 9.1 per day; d3 = 4 per day; d4 = 2.5 per day; d5 = 1.5e-05 mm3 per cells per day; d6 = 0.7 per day

This is Waugh2006_WoundHealing_Diabetic_ModelC (BioModels MODEL1006230099).

Publication: PMID 17650100

This a model from the article:
Modeling the effects of treating diabetic wounds with engineered skin substitutes.
Waugh HV, Sherratt JA. Wound Repair Regen 2007 Jul-Aug;15(4):556-65 17650100 ,
Abstract:
In this paper, a novel mathematical model of wound healing in both normal and diabetic cases is presented, focusing upon the effects of adding two currently available commercial engineered skin substitute therapies to the wound (Apligraf) and Dermagraft). Our work extends a previously developed model, which considers inflammatory and repair macrophage dynamics in normal and diabetic wound healing. Here, we extend the model to include equations for platelet-derived growth factor concentration, fibroblast density, collagen density, and hyaluronan concentration. This enables us to examine the variation of these components in both normal and diabetic wound healing cases, and to model the treatment protocols of these therapies. Within the context of our model, we find that the key component to successful healing in diabetic wounds is hyaluronan and that the therapies work by increasing the amount of hyaluronan available in the wound environment. The time-to-healing results correlate with those observed in clinical trials and the model goes some way to establishing an understanding of why diabetic wounds do not heal, and how these treatments affect the diabetic wound environment to promote wound closure.
This model was taken from the CellML repository and automatically converted to SBML.
The original model was: Waugh HV, Sherratt JA. (2007) - version=1.0
The original CellML model was created by:
Catherine Lloyd
The University of Auckland